Secretion in Clostridioides difficile 630
Subsystem of Larocque2014 - Clostridium metabolic network reconstruction (BioModels MODEL1407050000), a genome-scale metabolic model of Clostridioides difficile 630. It holds 117 reactions.

Boundary reactions, extracellular, leaves the system: Na+; glycerol; trimethylamine; riboflavin; deoxycytidine; N-acetyl-beta-D-glucosamine; H+; 2-Methylbutyric acid; CO2; CDP-glycerol; UDP-N-acetylglucosamine-enolpyruvate; Co2+; galactitol; 2-dehydro-3-deoxy-D-gluconate; nitrite; glycine; sucrose; ethanol; sn-glycerol-3-phosphate; L-lysine; L-proline; cytosine; D-ribose; L-valine; diacetylchitobiose; 4-aminobenzoate; acetate; Isovalerate; Ca2+; hypoxanthine; L-methionine; L-tryptophan; Acetamide; L-arabinose; D-gluconate; L-alanine; L-leucine; (4S)-4,5-dihydroxypentan-2,3-dione; uridine; 2-O-(6-phospho-alpha-D-mannosyl)-D-glycerate; adenosine; L-isoleucine; dethiobiotin; nicotinate; L-glutamine; esculin; D-methionine; spermidine; xanthine; putrescine; thymidine; ammonia; D-fructose; thiamin; cob(I)alamin; formate; Fe2+; sulfite; 4-aminobenzoate-glutamate; L-fuculose; choline; (S)-malate; chorismate; bicarbonate; maltose; phosphonate; H2; biotin; D-xylose; (R)-pantothenate; 2,3-dihydroxybenzoate; L-threonine; ethanolamine; deoxyadenosine; isobutyric acid; glycine betaine; 5-aminopentanoate; alpha-D-mannose; (2-aminoethyl)phosphonate; L-glutamate; L-aspartate; L-cysteine; esculetin; N-acetylneuraminate; uracil; L-tyrosine; Hydroxylamine; (R)-mevalonate; phosphate; raffinose; H2O; L-histidine; Zn2+; Mg2+; 4-methylphenol; K+; L-arginine; mannitol; beta-D-galactose; nitrate; tagatose; trehalose; inosine; acetone; L-phenylalanine; 2,3-diaminopropanoate; nicotinamide; 1,3-propanediol; beta-D-glucose; pyridoxine; cellobiose; isobutanol; L-asparagine; Isocaproate; D-sorbitol; L-serine; alpha-D-glucose.